EC 3.4.22.43: cathepsin V (BRENDA) (part 2 of 2)

Severino, R.P.; Guido, R.V.; Marques, E.F.; Broemme, D.; da Silva, M.F.; Fernandes, J.B.; Andricopulo, A.D.; Vieira, P.C. Acridone alkaloids as potent inhibitors of cathepsin V (2011), Bioorg. Med. Chem., 19, 1477-1481.
Organisms: Homo sapiens
Substrates and products: Z-Phe-Arg-7-amido-4-methylcoumarin + H2O -> Z-Phe-Arg + 7-amino-4-methylcoumarin
Inhibitors (-): 1,3,5-trihydroxy-2,8-bis(3-methylbut-2-enyl)-10-methyl-9-acridone; 1,3,5-trihydroxy-4-methoxy-10-methyl-2,8-bis(3-methylbut-2-enyl)acridin-9(10H)-one; 2,3-dihydro-4,9-dihydroxy-2-(2-hydroxy-propan-2-yl)-11-methoxy-10-methylfuro[3,2-b]acridin-5(10H)-one; 3,4-dihydro-3,5,8-trihydroxy-6-methoxy-2,2,7-trimethyl-2H-pyrano[2,3-a]acridin-12(7H)-one; 5-hydroxynoracronycine; citibrasine; citrusinine-I; citrusinine-II; glycocitrine-I; glycocitrine-IV; pyranofoline
Ki: 0.0002 mM for citibrasine (in 100 mM sodium acetate buffer (pH 5.5) containing 5 mM EDTA and 5 mM dithioerythritol, at 27°C); 0.0005 mM for 1,3,5-trihydroxy-4-methoxy-10-methyl-2,8-bis(3-methylbut-2-enyl)acridin-9(10H)-one (in 100 mM sodium acetate buffer (pH 5.5) containing 5 mM EDTA and 5 mM dithioerythritol, at 27°C); 0.001 mM for citrusinine-I (in 100 mM sodium acetate buffer (pH 5.5) containing 5 mM EDTA and 5 mM dithioerythritol, at 27°C); 0.0011 mM for glycocitrine-IV (in 100 mM sodium acetate buffer (pH 5.5) containing 5 mM EDTA and 5 mM dithioerythritol, at 27°C); 0.0012 mM for 1,3,5-trihydroxy-2,8-bis(3-methylbut-2-enyl)-10-methyl-9-acridone (in 100 mM sodium acetate buffer (pH 5.5) containing 5 mM EDTA and 5 mM dithioerythritol, at 27°C); 0.0017 mM for 3,4-dihydro-3,5,8-trihydroxy-6-methoxy-2,2,7-trimethyl-2H-pyrano[2,3-a]acridin-12(7H)-one (in 100 mM sodium acetate buffer (pH 5.5) containing 5 mM EDTA and 5 mM dithioerythritol, at 27°C); 0.0042 mM for citrusinine-II (in 100 mM sodium acetate buffer (pH 5.5) containing 5 mM EDTA and 5 mM dithioerythritol, at 27°C); 0.0044 mM for 2,3-dihydro-4,9-dihydroxy-2-(2-hydroxy-propan-2-yl)-11-methoxy-10-methylfuro[3,2-b]acridin-5(10H)-one (in 100 mM sodium acetate buffer (pH 5.5) containing 5 mM EDTA and 5 mM dithioerythritol, at 27°C); 0.01 mM for glycocitrine-I (in 100 mM sodium acetate buffer (pH 5.5) containing 5 mM EDTA and 5 mM dithioerythritol, at 27°C)
IC50: 0.0012 mM for citibrasine (in 100 mM sodium acetate buffer (pH 5.5) containing 5 mM EDTA and 5 mM dithioerythritol, at 27°C); 0.0022 mM for glycocitrine-IV (in 100 mM sodium acetate buffer (pH 5.5) containing 5 mM EDTA and 5 mM dithioerythritol, at 27°C); 0.0022 mM for citrusinine-I (in 100 mM sodium acetate buffer (pH 5.5) containing 5 mM EDTA and 5 mM dithioerythritol, at 27°C); 0.0025 mM for 1,3,5-trihydroxy-4-methoxy-10-methyl-2,8-bis(3-methylbut-2-enyl)acridin-9(10H)-one (in 100 mM sodium acetate buffer (pH 5.5) containing 5 mM EDTA and 5 mM dithioerythritol, at 27°C); 0.0028 mM for 3,4-dihydro-3,5,8-trihydroxy-6-methoxy-2,2,7-trimethyl-2H-pyrano[2,3-a]acridin-12(7H)-one (in 100 mM sodium acetate buffer (pH 5.5) containing 5 mM EDTA and 5 mM dithioerythritol, at 27°C); 0.0039 mM for 1,3,5-trihydroxy-2,8-bis(3-methylbut-2-enyl)-10-methyl-9-acridone (in 100 mM sodium acetate buffer (pH 5.5) containing 5 mM EDTA and 5 mM dithioerythritol, at 27°C); 0.0052 mM for 2,3-dihydro-4,9-dihydroxy-2-(2-hydroxy-propan-2-yl)-11-methoxy-10-methylfuro[3,2-b]acridin-5(10H)-one (in 100 mM sodium acetate buffer (pH 5.5) containing 5 mM EDTA and 5 mM dithioerythritol, at 27°C); 0.01 mM for citrusinine-II (in 100 mM sodium acetate buffer (pH 5.5) containing 5 mM EDTA and 5 mM dithioerythritol, at 27°C); 0.025 mM for glycocitrine-I (in 100 mM sodium acetate buffer (pH 5.5) containing 5 mM EDTA and 5 mM dithioerythritol, at 27°C); 0.044 mM for pyranofoline (in 100 mM sodium acetate buffer (pH 5.5) containing 5 mM EDTA and 5 mM dithioerythritol, at 27°C); 0.048 mM for 5-hydroxynoracronycine (in 100 mM sodium acetate buffer (pH 5.5) containing 5 mM EDTA and 5 mM dithioerythritol, at 27°C)
Localisation: lysosome
Cloning: expressed in Pichia pastoris
Names used: CatV

Piovan, L.; Alves, M.F.; Juliano, L.; Broemme, D.; Cunha, R.L.; Andrade, L.H. Structure-activity relationships of hypervalent organochalcogenanes as inhibitors of cysteine cathepsins V and S (2011), Bioorg. Med. Chem., 19, 2009-2014.
Organisms: Homo sapiens
Substrates and products: Cbz-Phe-Arg-7-amido-4-methylcoumarin + H2O -> Cbz-Phe-Arg + 7-amino-4-methylcoumarin
Inhibitors (-): (1R)-1-{2-[butyl(dichloro)-l4-tellanyl]phenyl}ethyl methyl ether (less than 10% residual activity at 0.001 mM); (1R)-1-{2-[dibromo(butyl)-l4-tellanyl]phenyl}ethyl methyl ether (less than 10% residual activity at 0.001 mM); (1S)-1-{2-[butyl(dichloro)-l4-tellanyl]phenyl}ethyl methyl ether (less than 10% residual activity at 0.001 mM); (1S)-1-{2-[dibromo(butyl)-l4-tellanyl]phenyl}ethyl methyl ether (less than 10% residual activity at 0.001 mM); 2-[butyl(dichloro)-l4-tellanyl]benzyl methyl ether (about 10% residual activity at 0.001 mM); 2-[dibromo(butyl)-l4-tellanyl]benzyl methyl ether (less than 10% residual activity at 0.001 mM)

McCarthy, E.; Cunningham, E.; Copley, L.; Jackson, D.; Johnston, D.; Dalton, J.; Mulcahy, G. Cathepsin L proteases of the parasitic copepod, Lepeophtheirus salmonis (2012), Aquaculture, 356-357, 264-271.
Organisms: Lepeophtheirus salmonis
Protein: A7TZ36
Subunits: x * 42151, calculated from amino acid sequence
Molecular weight: 42151 Da (x * 42151, calculated from amino acid sequence)
Names used: cathepsin L2; CL2

Skrzypczak, M.; Springwald, A.; Lattrich, C.; Haering, J.; Schueler, S.; Ortmann, O.; Treeck, O. Expression of cysteine protease cathepsin L is increased in endometrial cancer and correlates with expression of growth regulatory genes (2012), Cancer Invest., 30, 398-403.
Organisms: Homo sapiens
Protein: CTSV (O60911)
Expression: up-regulated (CTSL2 transcript levels are strongly elevated in endometrial cancer, particularly in G3 tumors)
Source tissue: endometrial cancer cell; uterine endometrium
Names used: cathepsin L2; CTSL2

Funkelstein, L.; Lu, W.D.; Koch, B.; Mosier, C.; Toneff, T.; Taupenot, L.; O'Connor, D.T.; Reinheckel, T.; Peters, C.; Hook, V. Human cathepsin V protease participates in production of enkephalin and NPY neuropeptide neurotransmitters (2012), J. Biol. Chem., 287, 15232-15241.
Organisms: Homo sapiens
Protein: CTSV (O60911)
Natural substrates and products: neuropeptide Y + H2O -> ?; proenkephalin + H2O -> (Met)enkephalin + ?
Substrates and products: Boc-Gly-Lys-Arg-7-amido-4-methylcoumarin + H2O -> Boc-Gly-Lys-Arg + 7-amino-4-methylcoumarin; Z-Arg-Arg-7-amido-4-methylcoumarin + H2O -> Z-Arg-Arg + 7-amino-4-methylcoumarin; Z-Phe-Arg-7-amido-4-methylcoumarin + H2O -> Z-Phe-Arg + 7-amino-4-methylcoumarin
Function: metabolism (cathepsin V participates in the production of enkephalin and neuropeptide Y neurotransmitters in secretory vesicles)
Localisation: secretory vesicle
Source tissue: brain cortex; hippocampus; PC-12 cell; SK-N-MC cell
Subunits: x * 24000, mature enzyme, SDS-PAGE
Molecular weight: 24000 Da (x * 24000, mature enzyme, SDS-PAGE)
Names used: cathepsin V; CTSV (also known as CTSL2)

Keegan, P.M.; Wilder, C.L.; Platt, M.O. Tumor necrosis factor alpha stimulates cathepsin K and V activity via juxtacrine monocyte-endothelial cell signaling and JNK activation (2012), Mol. Cell. Biochem., 367, 65-72.
Organisms: Homo sapiens
Protein: CTSV (O60911)
Natural substrates and products: Elastin + H2O -> ?
Expression: up-regulated (tissue necrosis factor alpha increases cathepsin V expression and activity by 2fold. Tissue necrosis factor alpha and co-culturing with THP-1 monocytes stimulates a 460% increase in cathepsin V active enzyme)
Source tissue: aortic endothelial cell; macrophage; THP-1 cell
Subunits: x * 35000, SDS-PAGE
Molecular weight: 35000 Da (x * 35000, SDS-PAGE)

Wong, C.H.; Wu, Z.; Yu, Q. CTSL2 is a pro-apoptotic target of E2F1 and a modulator of histone deacetylase inhibitor and DNA damage-induced apoptosis (2014), Oncogene, 33, 1249-1257.
Organisms: Homo sapiens
Protein: CTSV (O60911)
Function: malfunction (RNAi-mediated depletion of the enzyme effectively abrogates ectopic E2F1-induced apoptosis, coupled with reduced lysosomal membrane permeabilization and mitochondrial membrane depolarization. Enzyme knockdown also inhibits apoptosis mediated by the endogenous E2F1 activated by DNA damage. Enzyme depletion in cancer cells results in inhibition of histone deacetylase inhibitor-induced apoptosis); physiological function (cathepsin like 2 is required for E2F1-induced apoptosis by engaging lysosomal membrane permeabilization. Its level also modulates the cellular sensitivity to histone deacetylase inhibitor)
Expression: up-regulated (E2F1 activates cathepsin like 2 gene promoter activity)
Localisation: lysosome
Source tissue: colon; colorectal cancer cell; HCT-116 cell; RKO cell; SW-620 cell
Names used: cathepsin L2; cathepsin like 2; cathepsin V

Novinec, M.; Pavsic, M.; Lenarcic, B. A simple and efficient protocol for the production of recombinant cathepsin V and other cysteine cathepsins in soluble form in Escherichia coli (2012), Protein Expr. Purif., 82, 1-5.
Organisms: Homo sapiens
Protein: CTSV (O60911)
Natural substrates and products: plasminogen + H2O -> ?
Substrates and products: benzyloxycarbonyl-Leu-Arg-7-amido-4-methylcoumarin + H2O -> benzyloxycarbonyl-Leu-Arg + 7-amino-4-methylcoumarin; benzyloxycarbonyl-Phe-Arg-7-amido-4-methylcoumarin + H2O -> benzyloxycarbonyl-Phe-Arg + 7-amino-4-methylcoumarin; benzyloxycarbonyl-Val-Val-Arg-7-amido-4-methylcoumarin + H2O -> benzyloxycarbonyl-Val-Val-Arg + 7-amino-4-methylcoumarin
Activators (+): the recombinant proenzyme is autocatalytically activated in vitro by incubation at pH 4.0 and 30°C
Inhibitors (-): E-64 (irreversible)
KM: 0.0024 mM for benzyloxycarbonyl-Val-Val-Arg-7-amido-4-methylcoumarin (in 0.1 M sodium acetate buffer pH 5.5 containing 2.5 mM dithiothreitol and 1 mM EDTA, at 25°C); 0.0044 mM for benzyloxycarbonyl-Phe-Arg-7-amido-4-methylcoumarin (in 0.1 M sodium acetate buffer pH 5.5 containing 2.5 mM dithiothreitol and 1 mM EDTA, at 25°C)
kcat: 19 s-1 for benzyloxycarbonyl-Val-Val-Arg-7-amido-4-methylcoumarin (in 0.1 M sodium acetate buffer pH 5.5 containing 2.5 mM dithiothreitol and 1 mM EDTA, at 25°C); 156 s-1 for benzyloxycarbonyl-Phe-Arg-7-amido-4-methylcoumarin (in 0.1 M sodium acetate buffer pH 5.5 containing 2.5 mM dithiothreitol and 1 mM EDTA, at 25°C)
kcat/KM: 7900 mM-1 s-1 for benzyloxycarbonyl-Val-Val-Arg-7-amido-4-methylcoumarin (in 0.1 M sodium acetate buffer pH 5.5 containing 2.5 mM dithiothreitol and 1 mM EDTA, at 25°C); 35000 mM-1 s-1 for benzyloxycarbonyl-Phe-Arg-7-amido-4-methylcoumarin (in 0.1 M sodium acetate buffer pH 5.5 containing 2.5 mM dithiothreitol and 1 mM EDTA, at 25°C)
Subunits: x * 37000, recombinant procathepsin V, SDS-PAGE
Molecular weight: 37000 Da (x * 37000, recombinant procathepsin V, SDS-PAGE)
Cloning: recombinant procathepsin V is expressed in soluble form in the cytoplasm of Escherichia coli Rosetta-gami B (DE3) pLysS cells
Purification: Ni-NTA column chromatography

Naumnik, W.; Ossolinska, M.; Plonska, I.; Chyczewska, E.; Niklinski, J. Endostatin and cathepsin-V in bronchoalveolar lavage fluid of patients with pulmonary sarcoidosis (2015), Adv. Exp. Med. Biol., 833, 55-61 .
Organisms: Homo sapiens
Protein: CTSV (O60911)
Function: malfunction (lack of cathepsins prevent the development of lung granulomas in a mouse model of Besnier-Boeck-Schaumann (BBS) disease, sarcoidosis. Cathepsin V (Cath V) in bronchoalveolar lavage fluid (BALF) in humans); metabolism (cathepsin V and endostatin may represent an index of pulmonary sarcoidosis activity)
Source tissue: bronchoalveolar lavage fluid (from healthy subjects and Besnier-Boeck-Schaumann (BBS) disease patients, the latter show decreased cathepsin V concentrations, while contents of endostatin, an inhibitor of lung epithelial cells, are increased); lung
Names used: cathepsin-V

Homma, T.; Kageyama, S.; Nishikawa, A.; Nagata, K. Melanosome degradation in epidermal keratinocytes related to lysosomal protease cathepsin V (2018), Biochem. Biophys. Res. Commun., 500, 339-343 .
Organisms: Homo sapiens
Protein: CTSV (O60911) (Japanese subjects)
Inhibitors (-): leupeptin
Function: malfunction (melanosome degradation is suppressed in CTSV knockdown cells. Inhibition of CTSV expression increases melanosome accumulation in HaCaT keratinocytes. The rate of melanosome degradation is reduced in CTSV knockdown keratinocytes); physiological function (enzyme cathepsin V (CTSV) is involved in melanosome degradation in the keratinocytes derived from lightcolored skin. It is one of the factors regulating pigmentation)
Localisation: lysosome; melanosome
Source tissue: epidermis; keratinocyte; melanoma cell; skin (CTSV is highly expressed across the entire epidermis in normal skin. But CTSV expression levels are lower in the basal layer than those in the stratum corneum side in the hyperpigmented region)
Variants: siRNA knockdown of CTSV in keratinocytes. Inhibition of CTSV expression increases melanosome accumulation in HaCaT keratinocytes. The rate of melanosome degradation is reduced in CTSV knockdown keratinocytes
Names used: cathepsin V; CTSV

Leng, Y.P.; Ma, Y.S.; Li, X.G.; Chen, R.F.; Zeng, P.Y.; Li, X.H.; Qiu, C.F.; Li, Y.P.; Zhang, Z.; Chen, A.F. L-Homocysteine-induced cathepsin V mediates the vascular endothelial inflammation in hyperhomocysteinaemia (2018), Br. J. Pharmacol., 175, 1157-1172 .
Organisms: Homo sapiens
Protein: CTSV (O60911)
Inhibitors (-): N-[(1,1-dimethylethoxy)carbonyl]-L-tryptophan-2-[[[2-[(2-ethylphenyl)amino]-2-oxoethyl]thio]carbonyl]hydrazide (SID, suppresses the activity of cathepsin V and reverses the upregulation of inflammatory cytokines (IL-6, IL-8 and TNF-alpha), adhesion and chemotaxis of leukocytes and vascular inflammation induced by L-homocysteine (L-Hcy) in vivo and in vitro. SID also inhibits the monocyte-endothelial adhesion and neutrophil chemotaxis induced by L-Hcy. SID reverses this increased phosphorylation of ERK1/2 and STAT1, which is similar to the results obtained in vitro)
Function: malfunction (increased cathepsin V promoted the degradation of DUSP6 and DUSP7, phosphorylation and subsequent nuclear translocation of ERK1/2, phosphorylation of STAT1 and expression of interleukin (IL)-6, IL-8 and TNF-alpha); metabolism (effects of cathepsin V on the dual-specificity protein phosphatases (DUSPs) and MAPK pathways); physiological function (L-homocysteine-induced cathepsin V mediates the vascular endothelial inflammation in hyperhomocysteinaemia. Cathepsin V, specifically expressed in humans, is involved in vascular diseases through its elastolytic and collagenolytic activities. Cathepsin V mediates the L-homocysteine-induced upregulation of inflammatory cytokines)
Expression: down-regulated (siRNA-cathepsin V inhibits the up-regulation of cathepsin V-induced by L-homocysteine); up-regulated (L-homocysteine induces cathepsin V expression, L-homocysteine promoted cathepsin V expression in HUVECs. Methylation of the promoter region of cathepsin V is decreased following L-Hcy stimulation)
Localisation: lysosome; nucleus (cathepsin V is located on the outside of the nucleus)
Source tissue: endothelial cell; HUVEC cell (immunohistochemic enzyme analysis)
pH optimum: 5.5 (assay at)
Temperature optimum: 37 °C (assay at)
Cloning: gene CTSV, real-time PCR enzyme expression analysis

Huang, K.; Gao, L.; Yang, M.; Wang, J.; Wang, Z.; Wang, L.; Wang, G.; Li, H. Exogenous cathepsin V protein protects human cardiomyocytes HCM from angiotensin II-induced hypertrophy (2017), Int. J. Biochem. Cell Biol., 89, 6-15 .
Organisms: Homo sapiens
Protein: CTSV (O60911)
Function: physiological function (exogenous cathepsin V protein protects human cardiomyocytes from angiotensin II-induced hypertrophy, human cardiomyocytes hypertrophic cardiomyopathy (HCM) as a cell model to investigate the effects of exogenous CTSV on Ang II-induced cardiac cell hypertrophy, overview. Analysis of the mechanism of CTSV cardioprotection, overview. Exogenous CTSV inhibits Ang II-induced hypertrophy in HCM cells by inhibiting PI3K/Akt/mTOR)
Source tissue: cardiomyocyte; HCM cell; heart; myocardium
Variants: CTSV knockdown by RNAi
Names used: CTSV

Mons, E.; Jansen, I.D.C.; Loboda, J.; van Doodewaerd, B.R.; Hermans, J.; Verdoes, M.; van Boeckel, C.A.A.; van Veelen, P.A.; Turk, B.; Turk, D.; Ovaa, H. The Alkyne moiety as a latent electrophile in irreversible covalent small molecule inhibitors of cathepsin K (2019), J. Am. Chem. Soc., 141, 3507-3514 .
Organisms: Homo sapiens
Protein: CTSL (P07711)
Inhibitors (-): 4-fluoro-N-prop-2-yn-1-yl-N2-[(1S)-2,2,2-trifluoro-1-[4'-(methanesulfonyl)[1,1'-biphenyl]-4-yl]ethyl]-L-leucinamide; N-(3-bromoprop-2-yn-1-yl)-4-fluoro-N2-[(1S)-2,2,2-trifluoro-1-[4'-(methanesulfonyl)[1,1'-biphenyl]-4-yl]ethyl]-L-leucinamide; N-(cyanomethyl)-4-fluoro-N2-[(1S)-2,2,2-trifluoro-1-[4'-(methanesulfonyl)[1,1'-biphenyl]-4-yl]ethyl]-L-leucinamide; N-but-3-yn-2-yl-4-fluoro-N2-[(1S)-2,2,2-trifluoro-1-[4'-(methanesulfonyl)[1,1'-biphenyl]-4-yl]ethyl]-L-leucinamide; odanacatib
IC50: 0.000016 mM for N-(3-bromoprop-2-yn-1-yl)-4-fluoro-N2-[(1S)-2,2,2-trifluoro-1-[4'-(methanesulfonyl)[1,1'-biphenyl]-4-yl]ethyl]-L-leucinamide (50 mM MES pH 5.5, 25 mM EDTA and 2.5 mM DTT. 0.05% Tween 20 (v/v), 37°C); 0.0006 mM for odanacatib (50 mM MES pH 5.5, 25 mM EDTA and 2.5 mM DTT. 0.05% Tween 20 (v/v), 37°C); 0.00091 mM for N-(cyanomethyl)-4-fluoro-N2-[(1S)-2,2,2-trifluoro-1-[4'-(methanesulfonyl)[1,1'-biphenyl]-4-yl]ethyl]-L-leucinamide (50 mM MES pH 5.5, 25 mM EDTA and 2.5 mM DTT. 0.05% Tween 20 (v/v), 37°C); 0.024 mM for 4-fluoro-N-prop-2-yn-1-yl-N2-[(1S)-2,2,2-trifluoro-1-[4'-(methanesulfonyl)[1,1'-biphenyl]-4-yl]ethyl]-L-leucinamide (50 mM MES pH 5.5, 25 mM EDTA and 2.5 mM DTT. 0.05% Tween 20 (v/v), 37°C); 0.046 mM for N-but-3-yn-2-yl-4-fluoro-N2-[(1S)-2,2,2-trifluoro-1-[4'-(methanesulfonyl)[1,1'-biphenyl]-4-yl]ethyl]-L-leucinamide (50 mM MES pH 5.5, 25 mM EDTA and 2.5 mM DTT. 0.05% Tween 20 (v/v), 37°C)
Names used: hcatV

Pribis, J.P.; Al-Abed, Y.; Yang, H.; Gero, D.; Xu, H.; Montenegro, M.F.; Bauer, E.M.; Kim, S.; Chavan, S.S.; Cai, C.; Li, T.; Szoleczky, P.; Szabo, C.; Tracey, K.J.; Billiar, T.R. The HIV protease inhibitor saquinavir inhibits HMGB1-driven inflammation by targeting the interaction of cathepsin V with TLR4/MyD88 (2015), Mol. Med., 21, 749-757 .
Organisms: Homo sapiens
Protein: CTSV (O60911)
Natural substrates and products: direct interaction of cathepsin V with TLR4 and its adaptor protein MyD88
Substrates and products: benzyloxycarbonyl-Leu-Arg-7-amido-4-methylcoumarin + H2O -> benzyloxycarbonyl-Leu-Arg + 7-amino-4-methylcoumarin
Inhibitors (-): E-64; inhibitor screening, overview; N-[(1,1-dimethylethoxy)carbonyl]-L-tryptophan-2-[[[2-[(2-ethylphenyl)amino]-2-oxoethyl]thio]carbonyl]hydrazide (SID, inhibits the enzyme and also blocks HMGB1-induced TNF-alpha production); saquinavir (SQV, the HIV protease inhibitor Inhibits the interaction between cathepsin V and the TLR4-MyD88 receptor complex, also blocks disulfide HMGB1-induced TLR4 activation); STO33438 (334, a mammalian protease inhibitor, inhibits cathepsin V, also blocks disulfide HMGB1-induced TLR4 activation)
Function: physiological function (HIV protease inhibitor saquinavir targets the interaction of cathepsin V with TLR4/MyD88)
Localisation: lysosome
Source tissue: liver; THP-1 cell
Variants: cathepsin V enzyme knockout by siRNA transfection of THP-1 cells
pH optimum: 5.5 (assay at)
Application: medicine (mammalian protease cathepsin V is a therapeutic target to inhibit TLR4-mediated inflammation induced by extracellular high-mobility group box 1 (HMGB1) (disulfide form). HMGB1 (disulfide form), via activation of toll-like receptor 4 (TLR4)-dependent signaling, is a strong driver of pathologic inflammation in both acute and chronic conditions. The mechanism of action involves a direct interaction between cathepsin V with TLR4 and its adaptor protein MyD88)